Relations of Homo sapiens FOXN3 in Comparative Toxicogenomics Database, through Pathway Commons
Gene-to-gene relations here were derived automatically, often by joining two papers through a shared chemical. They need not mean that one gene acts on the other.

FOXN3 has its expression controlled by PIK3CA [PMID 20453058].
FOXN3 is affected by 17beta-estradiol [PMID 31614463, 32145629]; 2,3,7,8-tetrachlorodibenzodioxine [PMID 20106945, 21215274, 21632981, 33387578]; 5-fluorouracil [PMID 15352031]; Aflatoxin B2 alpha [PMID 30157460]; Aroclor 1254 [PMID 16934159]; Arsenic [PMID 25304211]; CGP 52608 [PMID 28238834]; Delta(9)-tetrahydrocannabinol [PMID 29691375]; Enterolactone [PMID 19167446]; N(alpha)-methyl-L-tryptophan [PMID 31054353]; Resveratrol [PMID 12569576]; aflatoxin B1 [PMID 27153756, 30157460]; all-trans-retinoic acid [PMID 23724009]; amosite asbestos [PMID 29626692]; aristolochic acid A [PMID 33212167]; atrazine [PMID 22378314]; benzene [PMID 16188086]; benzo[a]pyrene [PMID 20064835, 20106945, 21632981, 22316170, 26001963, 26238291 and 2 more]; benzo[a]pyrene diol epoxide I [PMID 19150397, 20018196]; benzo[e]pyrene [PMID 30157460]; bisphenol A [PMID 20678512, 30816183, 31601247, 36232920, 37894381, 38074096]; cadmium atom [PMID 35301059, 37325564]; copper(II) oxide [PMID 22077320]; copper(II) sulfate [PMID 19549813]; coumarin [PMID 35688186].
FOXN3 is affected by coumestrol [PMID 19167446]; crocidolite asbestos [PMID 29626692]; cyclosporin A [PMID 25562108]; dioxygen [PMID 24403227]; disodium selenite [PMID 18175754]; doxorubicin [PMID 29803840]; hydrogen peroxide [PMID 18951874, 20044591]; leflunomide [PMID 28988120]; menadione [PMID 20044591]; methapyrilene [PMID 30157460]; mifepristone [PMID 17584828]; potassium dichromate [PMID 11678601]; quercetin [PMID 21632981]; silicon dioxide [PMID 23221170, 25351596]; sodium arsenite [PMID 28589171]; sunitinib [PMID 31533062]; tamoxifen [PMID 15849065]; temozolomide [PMID 31758290]; valproic acid [PMID 23179753, 29154799].
FOXN3 is in a complex with RORA.